Demethylated-Ubiquinols (cpd26935) in ModelSEED biochemistry

formula C13H17O4R, charge 0; SMILES *C/C(C)=C/Cc1c(C)c(O)c(O)c(OC)c1O

Synonyms: a 3-demethyubiquinol; a 3-methoxy-6-methyl-5-(all trans-polyprenyl)benzene-1,2,4-triol

MetaCyc Demethylated-Ubiquinols

Formed in:
- O2 + 6Methoxy5Methyl2Polyprenyl14Benzoquinol + Donor-H2 <=> H2O + Acceptor + Demethylated-Ubiquinols (rxn46746)
Consumed in:
- S-Adenosyl-L-methionine + Demethylated-Ubiquinols <=> S-Adenosyl-homocysteine + H+ + Ubiquinols (rxn22118, EC 2.1.1.64)